Text mining of the figure suggests these Homo sapiens genes: FADD, NDUFAB1, MCAT

Caption: Fatty acid biosynthesis pathway in Escherichia coli and metabolic engineering strategy for overproduction of free fatty acids. Acetyl-CoA is converted to malonyl-CoA by the four subunits of acetyl-CoA carboxylase (AccABCD). Malonyl-CoA is converted to malonyl-ACP (acyl–acyl carrier protein) by malonyl-CoA:ACP transacylase (FabD), and to the acetoacetyl-ACP, the first β-ketoacyl-ACP in the fatty acid elongation cycle, by multiple pathways catalyzed by FabD, β-ketoacyl-ACP synthase III (FabH), and β-ketoacyl-ACP synthase I (FabB). The ketoacyl-ACP is reduced twice and dehydrated once to yield an acyl-ACP in the elongation cycle by β-ketoacyl-ACP reductase (FabG), enoyl-ACP reductase (FabI), and β-hydroxyacyl-ACP dehydratase (FabZ). The acyl-ACP is then condensed with malonyl-ACP by FabB or β-ketoacyl-ACP synthase II (FabF). Glycerol-3-phosphate acyltransferase (PlsB) and 1-acylglycerol-3-phosphate acyltransferase (PlsC) utilize C16 to C18 acyl-ACPs as substrates for phospholipid biosynthesis. Acyl-ACP thioesterases hydrolyze acyl-ACPs to yield free fatty acids. Free fatty acids can be degraded, ultimately to acetyl-CoA, by enzymes of β-oxidation. This process is initiated by acyl-CoA synthetase (FadD), which converts free fatty acids to acyl-CoAs. Bolded arrows represent reactions enhanced by overexpression (ACC) or heterologous expression (BTE) of indicated enzymes. X represents a disruption of the indicated pathway by gene deletion.
Paper: A Process for Microbial Hydrocarbon Synthesis: Overproduction of Fatty Acids in Escherichia coli and Catalytic Conversion to Alkanes. Rebecca M. Lennen, et al. Biotechnol Bioeng. ;106(2):10.1002/bit.22660. PMC3833807, Figure 1
Pathway figure: Fatty acid biosynthesis pathway in Escherichia coli and metabolic engineering strategy for overproduction of free fatty acids
